Organism: Bacillus subtilis 168
Source: SubtiWiki

Activated targets (9):
Operon yngA-yngB-uptA
  - yngA (BSU_18170), flippase for teichoic acid glycosylation
  - yngB (BSU_18180), UTP-glucose-1-phosphate uridylyltransferase
  - uptA (BSU_18190), undecaprenyl phosphate transporter A
- yfjR (BSU_07990), 3-hydroxyisobutyrate dehydrogenase
Operon ykcB-ykcC
  - ykcB (BSU_12880), glucosyltransferase
  - ykcC (BSU_12890), glycosyltransferase
Operon yclI-yclH
  - yclI (BSU_03740), ABC transporter (membrane protein)
  - yclH (BSU_03730), ABC transporter (ATP-binding protein)
- yycA (BSU_40490), unknown

Regulon: yclJ regulon
two-component response regulator (OmpR family)
Regulator gene: two-component response regulator [YclK] (possibly involved in arabinogalactan metabolism)
Function: unknown
Locus: BSU_03750
References: PMID 20512483
